A compound

Properties:
- Formula: C15H28O7P2
- Exact mass: 382.1310
- Mol weight: 382.33

Reactions:
- this compound <=> (-)-endo-alpha-Bergamotene + Diphosphate (R09607, EC 4.2.3.54)
- this compound <=> (+)-alpha-Santalene + Diphosphate (R09608, EC 4.2.3.50)
- this compound <=> (+)-endo-beta-Bergamotene + Diphosphate (R09609, EC 4.2.3.53)
- Dimethylallyl diphosphate + 2 Isopentenyl diphosphate <=> 2 Diphosphate + this compound (R09633, EC 2.5.1.92)
- this compound <=> 7-Epizingiberene + Diphosphate (R10284, EC 4.2.3.142)
- Neryl diphosphate + Isopentenyl diphosphate <=> Diphosphate + this compound (R12638, EC 2.5.1.142, 2.5.1.92)
- this compound + Isopentenyl diphosphate <=> Diphosphate + Nerylneryl diphosphate (R12639, EC 2.5.1.142)

Pathways:
- Terpenoid backbone biosynthesis (map00900)
- Biosynthesis of secondary metabolites (map01110)

Classification:
- Lipids > PR  Prenol lipids > PR01 Isoprenoids > PR0103 C15 isoprenoids (sesquiterpenes) > PR010301 Acyclic farnesane sesquiterpenoids
- Phytochemical compounds > Terpenoids > Sesquiterpenoids (C15) > Farnesenes

The compound described above: 2-cis,6-cis-Farnesyl diphosphate
KEGG compound C19760
Also called: (2Z,6Z)-Farnesyl diphosphate

Cross-references:
- PubChem: 135626227
- LIPIDMAPS: LMPR0103010009
